Characterised fungal biosynthetic genes: phaeospelide A (FunBGCs)

Organism: Arthrinium phaeospermum Kemushi-1

Genes, in cluster order
- apmlA (BBJ21455.1; 2466 aa, +): polyketide synthase ApmlA

References: PMID 31180682